Cobalt
Cavia porcellus, Comparative Toxicogenomics Database, MeSH D003035

Cobalt results in decreased expression of protein:
- SLC8A1 (PMID 15340849)
